Pathway figure: A bacterial platform for fermentative production of plant alkaloids
Paper: A bacterial platform for fermentative production of plant alkaloids. Akira Nakagawa, et al. Nat Commun. 2011 May;2:326. PMC3112539, F2
Possible Homo sapiens genes, matched automatically to the figure's text: TH

Caption: CYP80B, N-methylcoclaurine 3′-hydroxylase; NCS, norcoclaurine synthase; TH, tyrosine hydroxylase; TYDC, tyrosine/dopa decarboxylase; , ; 6OMT, norcoclaurine 6-O-methyltransferase; 4′OMT, 3′-hydroxy-N-methylcoclaurine 4′-O-methyltransferase.
